MNXR160563: reaction in the MetaNetX namespace

Reaction: Diglucosyl-1,2 dimyristoylglycerol + Phosphatidylglycerol ditetradecanoyl = Glycerophosphoglycoglycerolipid + Monoglucosyl-1,2 dimyristoylglycerol
Not balanced or not checked.

The same reaction in each source database:
- BiGG PGMHDGM: Glycerophosphoglycoglycerolipid + Monoglucosyl-1,2 dimyristoylglycerol = Diglucosyl-1,2 dimyristoylglycerol + Phosphatidylglycerol ditetradecanoyl
